An enzyme

Reaction
linoleate + O2 = (8R,9Z,12Z)-8-hydroperoxyoctadeca-9,12-dienoate

Reactions in KEGG
Linoleate + Oxygen <=> 8(R)-HPODE (R07061)

Substrates
linoleate; O2

Products
(8R,9Z,12Z)-8-hydroperoxyoctadeca-9,12-dienoate

Pathways
Linoleic acid metabolism (map00591)

This enzyme is linoleate 8R-lipoxygenase.
EC 1.13.11.60
Class: Oxidoreductases > Acting on single donors with incorporation of molecular oxygen (oxygenases) > With incorporation of two atoms of oxygen
Systematic name: linoleate:oxygen (8R)-oxidoreductase
Also called: linoleic acid 8R-dioxygenase; 5,8-LDS (bifunctional enzyme); 7,8-LDS (bifunctional enzyme); 5,8-linoleate diol synthase (bifunctional enzyme); 7,8-linoleate diol synthase (bifunctional enzyme); PpoA

Comment
The enzyme contains heme [1,4]. The bifunctional enzyme from Aspergillus nidulans uses different heme domains to catalyse two separate reactions. Linoleic acid is oxidized within the N-terminal heme peroxidase domain to (8R,9Z,12Z)-8-hydroperoxyoctadeca-9,12-dienoate, which is subsequently isomerized by the C-terminal P-450 heme thiolate domain to (5S,8R,9Z,12Z)-5,8-dihydroxyoctadeca-9,12-dienoate (cf. EC 5.4.4.5, 9,12-octadecadienoate 8-hydroperoxide 8R-isomerase) [1]. The bifunctional enzyme from Gaeumannomyces graminis also catalyses the oxidation of linoleic acid to (8R,9Z,12Z)-8-hydroperoxyoctadeca-9,12-dienoate, but its second domain isomerizes it to (7S,8S,9Z,12Z)-5,8-dihydroxyoctadeca-9,12-dienoate (cf. EC 5.4.4.6, 9,12-octadecadienoate 8-hydroperoxide 8S-isomerase) [4].

Orthologs
linoleate 8R-lipoxygenase / 9,12-octadecadienoate 8-hydroperoxide 8S-isomerase (LDS, K17864)
linoleate 8R-lipoxygenase / 9,12-octadecadienoate 8-hydroperoxide 8R-isomerase (PPOA, K17863)

History
EC 1.13.11.60 created 2011

References
Brodhun F et al. Identification of PpoA from Aspergillus nidulans as a fusion protein of a fatty acid heme dioxygenase/peroxidase and a cytochrome P450. J Biol Chem 284:11792-805 (2009) PMID:19286665
Hamberg M et al. Sequential oxygenation of linoleic acid in the fungus Gaeumannomyces graminis: stereochemistry of dioxygenase and hydroperoxide isomerase reactions. Arch Biochem Biophys 309:77-80 (1994) PMID:8117115
Garscha U and Oliw E. Pichia expression and mutagenesis of 7,8-linoleate diol synthase change the dioxygenase and hydroperoxide isomerase. Biochem Biophys Res Commun 373:579-83 (2008) PMID:18586008
Su C and Oliw EH. Purification and characterization of linoleate 8-dioxygenase from the fungus Gaeumannomyces graminis as a novel hemoprotein. J Biol Chem 271:14112-8 (1996) PMID:8662736
